# 2-cyclopentyl-4-(5-phenyl-1H-pyrrolo[2,3-b]pyridin-3-yl)benzoic acid
Type: chemical
Organism: Homo sapiens
Identifier: CHEBI:95066

Targets:
1. 2-cyclopentyl-4-(5-phenyl-1H-pyrrolo[2,3-b]pyridin-3-yl)benzoic acid (chemical) down-regulates the activity of SGK2 by chemical inhibition. PMID 18794135
2. 2-cyclopentyl-4-(5-phenyl-1H-pyrrolo[2,3-b]pyridin-3-yl)benzoic acid (chemical) down-regulates the activity of SGK3 by chemical inhibition. PMID 25458846